demethylluteothin O-methyltransferase
Rhea reaction RHEA:59064

Enzyme classification: EC 2.1.1.353, demethylluteothin O-methyltransferase
Equation: demethylluteothin + S-adenosyl-L-methionine = luteothin + S-adenosyl-L-homocysteine
Left side:
- demethylluteothin [demethylluteothin(1−)]: CHEBI:142870; formula C21H22NO5, charge -1; SMILES CC(=C\c1ccc([N+](=O)[O-])cc1)/C=C(\C)CCc1oc([O-])c(C)c(=O)c1C
- S-adenosyl-L-methionine [S-adenosyl-L-methionine zwitterion]: CHEBI:59789; formula C15H23N6O5S, charge 1; SMILES C[S+](CC[C@H]([NH3+])C(=O)[O-])C[C@H]1O[C@@H](n2cnc3c(N)ncnc32)[C@H](O)[C@@H]1O
Right side:
- luteothin [deoxyaureothin]: CHEBI:142840; formula C22H25NO5, charge 0; SMILES COc1oc(CC/C(C)=C/C(C)=C/c2ccc([N+](=O)[O-])cc2)c(C)c(=O)c1C
- S-adenosyl-L-homocysteine [S-adenosyl-L-homocysteine zwitterion]: CHEBI:57856; formula C14H20N6O5S, charge 0; SMILES Nc1ncnc2c1ncn2[C@@H]1O[C@H](CSCC[C@H]([NH3+])C(=O)[O-])[C@@H](O)[C@H]1O
Reaction SMILES (left to right): CC1=C([O-])OC(CC/C(C)=C/C(C)=C/C2=CC=C([N+](=O)[O-])C=C2)=C(C)C1=O.C[S+](CC[C@H]([NH3+])C(=O)[O-])C[C@H]1O[C@@H](N2C=NC3=C2N=CN=C3N)[C@H](O)[C@@H]1O>>COC1=C(C)C(=O)C(C)=C(CC/C(C)=C/C(C)=C/C2=CC=C([N+](=O)[O-])C=C2)O1.NC1=NC=NC2=C1N=CN2[C@@H]1O[C@H](CSCC[C@H]([NH3+])C(=O)[O-])[C@@H](O)[C@H]1O
Status: approved, chemically balanced.
Cross-references: MetaCyc RXN-20209

Enzymes curated in Swiss-Prot (1 proteins, 1 organisms):
- Streptomyces thioluteus: aurI, Demethylluteothin O-methyltransferase (Q70KH3; physiological direction left-to-right; experimental; PMID:16292785)

Literature: PMID:15612710, PMID:16292785
